EXTL3 (exostoses (multiple)-like 3)
Signalling relations curated in SPIKE. Organism: Homo sapiens.

Interacts with: PLEKHA5 (Y2H) [PMID 20936779]; SRC [PMID 17474147]; FYN [PMID 17474147]; SLK [PMID 17474147]; NCOA1 [PMID 17474147]; GRB2 [PMID 17474147]; CRK [PMID 17474147]; AHSA1 [PMID 17474147]; PLCG1 [PMID 17474147]; PIK3R1 [PMID 17474147]